Scheme of Rho1 relationship with Pmk1 and calcineurin
Negative Functional Interaction Between Cell Integrity MAPK Pathway and Rho1 GTPase in Fission Yeast. Raul A. Viana, et al. Genetics. 2013 Oct;195(2):421-432. PMC3781970, F7

Scheme of Rho1 relationship with Pmk1 and calcineurin. Decrease of Rho1 function causes cell wall defects that activate the cell integrity MAPK Pmk1 signaling, and this is detrimental for the cells. At the same time, decrease of Rho1 function causes a rise in calcineurin activity that is required for cell survival.
